Reaction: NAD(P) (MNXM137) + sn-glycerol 1-phosphate (MNXM727062) = NAD(P)H (MNXM162231) + dihydroxyacetone phosphate (MNXM77)
Not balanced or not checked.
Compounds:
- NAD(P) (MNXM137; metacycM:NAD-P-OR-NOP), C21H25N7O14P2*, charge -1, SMILES [*]O[C@@H]1[C@H](O)[C@@H](COP(=O)([O-])OP(=O)([O-])OC[C@H]2O[C@@H]([N+]3=CC=CC(C(N)=O)=C3)[C@H](O)[C@@H]2O)O[C@H]1N1C=NC2=C(N)N=CN=C21
- sn-glycerol 1-phosphate (MNXM727062; chebi:57685), C3H7O6P, charge -2, SMILES O=P([O-])([O-])OC[C@@H](O)CO
- NAD(P)H (MNXM162231; metacycM:NADH-P-OR-NOP), C21H26N7O14P2*, charge -2, SMILES [*]O[C@@H]1[C@H](O)[C@@H](COP(=O)([O-])OP(=O)([O-])OC[C@H]2O[C@@H](N3C=CCC(C(N)=O)=C3)[C@H](O)[C@@H]2O)O[C@H]1N1C=NC2=C1N=CN=C2N
- dihydroxyacetone phosphate (MNXM77; chebi:57642), C3H5O6P, charge -2, SMILES O=C(CO)COP(=O)([O-])[O-]

The same reaction in each source database:
- MetaCyc: sn-glycerol 1-phosphate + NAD(P)+ <= glycerone phosphate + NAD(P)H + H+
- ModelSEED: DL-Glyceryl 1-phosphate + NAD-P-OR-NOP = H+ + Glycerone-phosphate + NADH-P-OR-NOP

Names: sn-glycerol-1-phosphate:NAD+ oxidoreductase; 1.1.1.261-RXN.c; AraM; G-1-P dehydrogenase; Gro1PDH; glycerol-1-phosphate dehydrogenase [NAD(P)+]; sn-glycerol-1-phosphate dehydrogenase; sn-glycerol-1-phosphate:NAD(P)+ 2-oxidoreductase
EC numbers: 1.1.1.261 (sn-glycerol-1-phosphate dehydrogenase)
Source identifiers: MetaCyc 1.1.1.261-RXN, ModelSEED rxn16873
MetaNetX MNXR114891
